Peptidoglycan Biosynthesis in Thermotoga maritima MSB8
Subsystem of OptFlux repository model iTZ479, a genome-scale metabolic model of Thermotoga maritima MSB8. It holds 12 reactions and 10 genes.

1. D-alanine-D-alanine ligase (reversible), EC 6.3.2.4
   2 D-Alanine + ATP → ADP + D-Alanyl-D-alanine + H+ + Phosphate  (cytoplasm)
   Genes: TM_0259

2. UDP-N-acetylmuramoyl-L-alanyl-D-glutamyl-L-lysyl-D-alanyl-D-alanine synthetase (gamma-glutamate), EC 6.3.2.10
   D-Alanyl-D-alanine + ATP + UDP-N-acetylmuramoyl-L-alanyl-gamma-D-glutamyl-L-lysine → ADP + Phosphate + UDP-N-acetylmuramoyl-L-alanyl-gamma-D-glutamyl-L-lysyl-D-alanyl-D-alanine  (cytoplasm)
   Genes: TM_0236

3. phospho-N-acetylmuramoyl-pentapeptide-transferase (gamma-glutamate), EC 2.7.8.13
   UDP-N-acetylmuramoyl-L-alanyl-gamma-D-glutamyl-L-lysyl-D-alanyl-D-alanine + Undecaprenyl phosphate → Undecaprenyl-diphospho-N-acetylmuramoyl-L-alanyl-gamma-D-glutamyl-L-lysyl-D-alanyl-D-alanine + UMP  (cytoplasm)
   Genes: TM_0235

4. UDP-N-acetylglucosamine-N-acetylmuramyl-(pentapeptide)pyrophosphoryl-undecaprenol N-acetylglucosamine transferase, EC 2.4.1.227
   Undecaprenyl-diphospho-N-acetylmuramoyl-L-alanyl-gamma-D-glutamyl-L-lysyl-D-alanyl-D-alanine + UDP-N-acetyl-D-glucosamine → H+ + Undecaprenyl-diphospho-N-acetylmuramoyl-(N-acetylglucosamine)-L-alanyl-gamma-D-glutamyl-L-lysyl-D-alanyl-D-alanine + UDP  (cytoplasm)
   Genes: TM_0232

5. glutamine synthetase (uaaGgla), EC 6.3.1.2, 6.3.5.-
   ATP + Ammonium + Undecaprenyl-diphospho-N-acetylmuramoyl-(N-acetylglucosamine)-L-alanyl-gamma-D-glutamyl-L-lysyl-D-alanyl-D-alanine → ADP + H+ + Phosphate + Undecaprenyl-diphospho-N-acetylmuramoyl-(N-acetylglucosamine)-L-alanyl-D-isoglutaminyl-L-lysyl-D-alanyl-D-alanine  (cytoplasm)
   Genes: TM_0943

6. Peptidoglycan subunit synthesis
   Undecaprenyl-diphospho-N-acetylmuramoyl-(N-acetylglucosamine)-L-alanyl-gamma-D-glutamyl-L-lysyl-D-alanyl-D-alanine → H+ + Peptidoglycan subunit of Thermotoga maritima + Undecaprenyl diphosphate  (cytoplasm)

7. undecaprenyl-diphosphatase
   H2O + Undecaprenyl diphosphate → H+ + Phosphate + Undecaprenyl phosphate  (cytoplasm)

8. UDP-N-acetylglucosamine 1-carboxyvinyltransferase reversible, EC 2.5.1.7
   Phosphoenolpyruvate + UDP-N-acetyl-D-glucosamine ⇌ Phosphate + UDP-N-acetyl-3-O-(1-carboxyvinyl)-D-glucosamine  (cytoplasm)
   Genes: TM_0108

9. UDP-N-acetylenolpyruvoylglucosamine reductase, EC 1.3.1.98
   H+ + NADPH + UDP-N-acetyl-3-O-(1-carboxyvinyl)-D-glucosamine → NADP+ + UDP-N-acetylmuramate  (cytoplasm)
   Genes: TM_1714

10. UDP-N-acetylmuramoyl-L-alanine synthetase, EC 6.3.2.8
   L-Alanine + ATP + UDP-N-acetylmuramate → ADP + H+ + Phosphate + UDP-N-acetylmuramoyl-L-alanine  (cytoplasm)
   Genes: TM_0231

11. UDP-N-acetylmuramoyl-L-alanyl-D-glutamate synthetase, EC 6.3.2.9
   ATP + D-Glutamate + UDP-N-acetylmuramoyl-L-alanine → ADP + H+ + Phosphate + UDP-N-acetylmuramoyl-L-alanyl-D-glutamate  (cytoplasm)
   Genes: TM_0234

12. UDP-N-acetylmuramoyl-L-alanyl-D-glutamyl-L-lysine synthetase (gamma-glutamate), EC 6.3.2.7
   ATP + L-Lysine + UDP-N-acetylmuramoyl-L-alanyl-D-glutamate → ADP + H+ + Phosphate + UDP-N-acetylmuramoyl-L-alanyl-gamma-D-glutamyl-L-lysine  (cytoplasm)
   Genes: TM_0237

Genes: TM_0259, TM_0943, TM_0235, TM_0237, TM_0108, TM_0232, TM_0234, TM_0231, TM_1714, TM_0236